Target: GTF2B
Organism: Homo sapiens
Identifier: Q00403
Protein name: Transcription initiation factor IIB

Regulation collected from pathway and interaction resources:
- GTF2B (Transcription initiation factor IIB) acts on GTF2B [HINT, HPRD, HPRD-phos, iPTMnet; PMID 12931194, 29158257]
- ATM (Serine-protein kinase ATM) acts on GTF2B [SPIKE; PMID 17525332]
- CREB1 (Cyclic AMP-responsive element-binding protein 1) activates GTF2B [CA1, Cui2007, Wang; PMID 7615553]
- TAF1+TAF10+TAF11+TAF12+TAF13+TAF2+TAF3+TAF4+TAF5+TAF6+TAF7+TAF8+TAF9+TBP complex activates GTF2B [SIGNOR; PMID 8990153]
- Signalling regulators without a cited paper, each activates GTF2B: ACTB, AKT1, ARID1A, NEK4, NF1, SMARCA4, SMARCB1, SMARCC1, SMARCC2, SMARCD1, SMARCE1 [Wang]
- Signalling regulators without a cited paper, each acts on GTF2B: TAF1 [PhosphoPoint, Wang]
- Signalling regulators without a cited paper, each inhibits GTF2B: TBPL2 [KEGG]
- NFKB1 complex induces transcription of GTF2B [ExTRI, TRRUST; PMID 22265959, 7706261]
- NFKB1+NFKB2 complex induces transcription of GTF2B [ExTRI, TRRUST; PMID 22265959, 7706261]
- NFKB1+REL complex induces transcription of GTF2B [ExTRI, TRRUST; PMID 22265959, 7706261]
- NFKB1+RELA complex induces transcription of GTF2B [ExTRI, TRRUST; PMID 22265959, 7706261]
- NFKB1+RELB complex induces transcription of GTF2B [ExTRI, TRRUST; PMID 22265959, 7706261]
- NFKB2 complex induces transcription of GTF2B [ExTRI, TRRUST; PMID 22265959, 7706261]
- NFKB2+REL complex induces transcription of GTF2B [ExTRI, TRRUST; PMID 22265959, 7706261]
- NFKB2+RELA complex induces transcription of GTF2B [ExTRI, TRRUST; PMID 22265959, 7706261]
- NFKB2+RELB complex induces transcription of GTF2B [ExTRI, TRRUST; PMID 22265959, 7706261]
- REL complex induces transcription of GTF2B [ExTRI, TRRUST; PMID 22265959, 7706261]
- RELA complex induces transcription of GTF2B [ExTRI, TRRUST; PMID 22265959, 7706261]
- RELA+RELB complex induces transcription of GTF2B [ExTRI, TRRUST; PMID 22265959, 7706261]
- RELB complex induces transcription of GTF2B [ExTRI, TRRUST; PMID 22265959, 7706261]
- REL+RELA complex induces transcription of GTF2B [ExTRI, TRRUST; PMID 22265959, 7706261]
- REL+RELB complex induces transcription of GTF2B [ExTRI, TRRUST; PMID 22265959, 7706261]
- FOXP3 (Forkhead box protein P3) regulates transcription of GTF2B [HTRIdb; PMID 20554955]
- RELA (Transcription factor p65) induces transcription of GTF2B [TRRUST, DoRothEA confidence D; PMID 7706261]
- DHFR upstream transcripts acts on GTF2B [lncrnadb; PMID 17237763]
- Acetylation at Lys238 by GTF2B [HPRD; PMID 12931194]
- Binding partners, no direction known: CREBBP [HINT, HPRD, SPIKE; PMID 10196247, 11782371, 11864601, 7913207]; DRAP1 [HuRI, IntAct; PMID 25416956, 32296183]; EP300 [HPRD, SPIKE; PMID 10330164]; GTF2E1 [HINT, HPRD, Wang; PMID 11113176, 25492609, 33707221, 33958484, 9159119]; GTF2E2 [HINT, HPRD, Wang; PMID 11113176, 12665589]; GTF2F1 [DIP, HINT, HPRD, Lit-BM-17, SPIKE, Wang; PMID 11183778, 16878124, 31110295, 8662660, 9159119]; GTF2F2 [HINT, HPRD, SPIKE; PMID 16878124, 27193682, 31110295, 33707221, 33795473, 33902107, 33958484, 36201575, 36424526, 37148879, 38127763, 38604172, 8662660]; NCOA4 [HPRD, SPIKE; PMID 9892017, 16713569]; NR2F1 [HINT, HPRD, SPIKE; PMID 1517211, 8551580]; POLR2A [HINT, HPRD, Wang; PMID 14963322, 27193682, 31110295, 33707221, 33795473, 35271311, 9159119]; POLR2E [DIP, HINT, IntAct, Lit-BM-17; PMID 9054408, 35271311, 32814053]; POU3F2 [HPRD, SPIKE; PMID 11029584]; RELA [BioGRID, DOMINO, HINT, HPRD, SPIKE; PMID 15013781, 7706261]; TAF9 [DIP, HINT, HPRD, Lit-BM-17, Wang; PMID 7597030, 9611234]; TBP [BioGRID, DIP, HINT, HPRD, Lit-BM-17, SPIKE, Wang; PMID 10619841, 14963322, 17994014, 7671313, 15207618, 27193682, 31110295, 33707221, 33795473, 33902107, 33958484, 36201575, 36424526, 37148879, 38127763, 38604172, 9054408, 9159119, 8006019, 16713569]; TNIP1 [HuRI, IntAct; PMID 25416956, 31515488, 32296183]

Intercellular roles and location: intracellular